Huang Qi
Rattus norvegicus, Comparative Toxicogenomics Database, MeSH C027492

Interactions in context:
- Huang Qi inhibits the reaction [[APP protein alternative form co-treated with Dexamethasone] results in decreased expression of ADAM10 mRNA] (PMID 22484447)
- Huang Qi inhibits the reaction [[APP protein alternative form co-treated with Dexamethasone] results in increased expression of APP mRNA] (PMID 22484447, 22484447)
- Huang Qi inhibits the reaction [[APP protein alternative form co-treated with Dexamethasone] results in increased expression of APP protein] (PMID 22484447)
- Huang Qi inhibits the reaction [[APP protein alternative form co-treated with Dexamethasone] results in increased expression of APP protein alternative form] (PMID 22484447)
- Huang Qi inhibits the reaction [[APP protein alternative form co-treated with Dexamethasone] results in increased expression of BACE1 mRNA] (PMID 22484447)
- Huang Qi results in decreased susceptibility to [APP protein alternative form co-treated with Dexamethasone] (PMID 22484447)
